Organism: Escherichia coli
Category: Metabolite Pathway / Signaling

Description
The folC-dedD operon in E. coli contains two genes that are involved in various processes in the cell. There are currently no known activators or inhibitors of the operon. The first gene, folC, encodes a bifunctional dihydrofolate synthase and folylpolyglutamate synthase protein. This catalyzes the conversion of 7,8-dihydrofolate fro glutamate and d7,8-dihydropteroate, as well as the formation of folylpolyglutamates. These are further used in cofactor biosynthesis by the cell. The second gene, dedD, encodes a cell division protein. It is non-essential for the cell, and may be used during cell constriction during division, making the process more efficient.

Reactions and transport
1. RNA polymerase sigma 70 (rpoC, rpoB, rpoA, rpoD) => RNA polymerase sigma 70 (rpoC, rpoB, rpoA, rpoD) (the change is not specified)
2. RNA polymerase sigma 70 (rpoC, rpoB, rpoA, rpoD) => Promoter + RNA polymerase sigma 70 (rpoC, rpoB, rpoA, rpoD)

Proteins
DNA-directed RNA polymerase subunit beta (rpoB, P0A8V2); DNA-directed RNA polymerase subunit beta' (rpoC, P0A8T7); RNA polymerase, sigma 70 (sigma D) factor (rpoD, P00579); DNA-directed RNA polymerase subunit alpha (rpoA, P0A7Z4)

References
PMID 12111724, PMID 2985605, PMID 3040739, PMID 1989505, PMID 3040734, PMID 9205837, PMID 9278503

Pathway: Operon: Folylpolyglutamate Synthase (SMP0002205, PW002273)